Pelargonidin 3-O-(6-caffeoyl-beta-D-glucoside) (cpd15013) in ModelSEED biochemistry

formula C30H26O13, charge 0, mass 593.0; SMILES O=C(C=Cc1ccc(O)c(O)c1)OC[C@H]1O[C@@H](Oc2cc3c(=O)cc(O)cc-3oc2-c2ccc(O)cc2)[C@H](O)[C@@H](O)[C@@H]1O; InChIKey JVZPAAQUJKESCN-SHPGVJHPSA-N

KEGG C16297

Formed in:
- Caffeoyl-CoA + Pelargonidin 3-glucoside <=> CoA + Pelargonidin 3-O-(6-caffeoyl-beta-D-glucoside) (rxn07663, EC 2.3.1.-)
Consumed in:
- UDP-glucose + Pelargonidin 3-O-(6-caffeoyl-beta-D-glucoside) => UDP + H+ + Bisdemalonylsalvianin (rxn07665, EC 2.4.1.-)